One subsystem of Ankrah2021 - Genome scale metabolic model of Drosophila gut microbe Acetobacter pomorum (BioModels MODEL2002040003), a genome-scale metabolic model of Acetobacter pomorum: 1 reaction.

- 0.000223 10-Formyltetrahydrofolate [cytoplasm] + 2.6e-05 [2Fe-2S] iron-sulfur cluster [cytoplasm] + 0.000223 2-Octaprenyl-6-hydroxyphenol [cytoplasm] + 0.00026 [4Fe-4S] iron-sulfur cluster [cytoplasm] + 0.513689 L-Alanine [cytoplasm] + 0.000223 S-Adenosyl-L-methionine [cytoplasm] + 0.295792 L-Arginine [cytoplasm] + 0.241055 L-Asparagine [cytoplasm] + 0.241055 L-Aspartate [cytoplasm] + 75.5522 ATP [cytoplasm] + 2e-06 Biotin [cytoplasm] + 0.005205 Calcium [cytoplasm] + 0.005205 Chloride [cytoplasm] + 0.000576 CoA [cytoplasm] + 2.5e-05 Co2+ [cytoplasm] + 0.133508 CTP [cytoplasm] + 0.000709 Cu2+ [cytoplasm] + 0.09158 L-Cysteine [cytoplasm] + 0.026166 dATP [cytoplasm] + 0.027017 dCTP [cytoplasm] + 0.027017 dGTP [cytoplasm] + 0.026166 dTTP [cytoplasm] + 0.000223 FAD [cytoplasm] + 0.006715 Fe2+ [cytoplasm] + 0.007808 Fe3+ [cytoplasm] + 0.26316 L-Glutamine [cytoplasm] + 0.26316 L-Glutamate [cytoplasm] + 0.612638 Glycine [cytoplasm] + 0.215096 GTP [cytoplasm] + 70.0288 H2O [cytoplasm] + 0.094738 L-Histidine [cytoplasm] + 0.290529 L-Isoleucine [cytoplasm] + 0.195193 potassium [cytoplasm] + 0.019456 KDO(2)-lipid IV(A) [cytoplasm] + 0.450531 L-Leucine [cytoplasm] + 0.343161 L-Lysine [cytoplasm] + 0.153686 L-Methionine [cytoplasm] + 0.008675 magnesium [cytoplasm] + 0.000223 5,10-Methylenetetrahydrofolate [cytoplasm] + 0.000691 Mn2+ [cytoplasm] + 7e-06 Molybdate [cytoplasm] + 0.013894 two disacharide linked murein units, pentapeptide crosslinked tetrapeptide (A2pm->D-ala) (middle of chain) [periplasm] + 0.001831 NAD+ [cytoplasm] + 0.000447 NADP+ [cytoplasm] + 0.013013 Ammonium [cytoplasm] + 0.000323 nickel [cytoplasm] + 0.045946 phosphatidylethanolamine (dihexadecanoyl, n-C16:0) [cytoplasm] + 0.02106 phosphatidylethanolamine (dihexadec-9enoyl, n-C16:1) [cytoplasm] + 0.185265 L-Phenylalanine [cytoplasm] + 0.000223 Protoheme [cytoplasm] + 0.221055 L-Proline [cytoplasm] + 0.000223 Pyridoxal 5-phosphate [cytoplasm] + 0.000223 Riboflavin [cytoplasm] + 0.215792 L-Serine [cytoplasm] + 0.000223 Siroheme [cytoplasm] + 0.004338 Sulfate [cytoplasm] + 9.8e-05 Succinyl-CoA [cytoplasm] + 0.000223 5,6,7,8-Tetrahydrofolate [cytoplasm] + 0.000223 Thiamine diphosphate [cytoplasm] + 0.253687 L-Threonine [cytoplasm] + 0.056843 L-Tryptophan [cytoplasm] + 0.137896 L-Tyrosine [cytoplasm] + 5.5e-05 Undecaprenyl diphosphate [cytoplasm] + 0.144104 UTP [cytoplasm] + 0.423162 L-Valine [cytoplasm] + 0.000341 Zinc [cytoplasm] => 75.3772 ADP [cytoplasm] + 75.3772 H+ [cytoplasm] + 75.3732 Phosphate [cytoplasm] + 0.773903 Diphosphate [cytoplasm]. AP_biomass, no gene assigned.

Subsystem: Biomass